Heterotrimeric G protein complex (GNAS-L, GNB3, GNG8)
Homo sapiens, CORUM

GNAS is alternatively spliced, the variant in this complex is GNAS-L.

Synonyms: GNAS-L-GNB3-GNG8 complex; G protein alpha-beta-gamma trimer; G-protein alpha(s)-L-beta3-gamma8 complex
Functions: heterotrimeric G-protein complex; signal transduction; regulation of G protein-coupled receptor signaling pathway
Cell line: Sf9 cells
Purification: coimmunoprecipitation
Reference: PMID 25733868

Subunits (3):
- GNAS (GNAS complex locus): Guanine nucleotide-binding protein G(s) subunit alpha isoforms short
- GNB3 (G protein subunit beta 3): Guanine nucleotide-binding protein G(I)/G(S)/G(T) subunit beta-3
- GNG8 (G protein subunit gamma 8): Guanine nucleotide-binding protein G(I)/G(S)/G(O) subunit gamma-8
